Adamts1
Organism: Mus musculus
Protein name: A disintegrin and metalloproteinase with thrombospondin motifs 1

Receptors in cell-cell communication lists:
1. Lrp1 (Prolow-density lipoprotein receptor-related protein 1): listed by ConnectomeDB2025; inferred from the human pair; PMID 36028175